MNXR176253: tRNA ligase

Reaction: diphosphate + AMP + 2-phospho-ligated-tRNA = ATP + Pre-tRNA-5-prime-half-molecules + Pre-tRNA-3-prime-half-molecules
Not balanced or not checked.
Compounds:
- diphosphate (MNXM11; chebi:33019), HO7P2, charge -3, SMILES [H]OP(=O)([O-])OP(=O)([O-])[O-]
- AMP (MNXM728294; chebi:456215), C10H12N5O7P, charge -2, SMILES NC1=NC=NC2=C1N=CN2[C@@H]1O[C@H](COP(=O)([O-])[O-])[C@@H](O)[C@H]1O
- 2-phospho-ligated-tRNA (MNXM730778; seedM:cpd21917), C10H13O19P4*4, charge -5, SMILES [*]OP(=O)([O-])OC[C@H]1O[C@@H]([*])[C@H](OP(=O)([O-])[O-])[C@@H]1OP(=O)([O-])OC[C@H]1O[C@@H]([*])[C@H](O)[C@@H]1OP(=O)([O-])O[*]
- ATP (MNXM3; chebi:30616), C10H12N5O13P3, charge -4, SMILES NC1=NC=NC2=C1N=CN2[C@@H]1O[C@H](COP(=O)([O-])OP(=O)([O-])OP(=O)([O-])[O-])[C@@H](O)[C@H]1O
- Pre-tRNA-5-prime-half-molecules (MNXM727722; seedM:cpd27912), C5H6O9P2*2, charge -2, SMILES [*]OP(=O)([O-])OC[C@H]1O[C@@H]([*])[C@@H]2OP(=O)([O-])O[C@@H]21
- Pre-tRNA-3-prime-half-molecules (MNXM729273; seedM:cpd27911), C5H8O7P*2, charge -1, SMILES [*]OP(=O)([O-])O[C@H]1[C@@H](O)[C@H]([*])O[C@@H]1CO
EC numbers: 6.5.1.-

The same reaction in each source database:
- ModelSEED rxn22366 (tRNA ligase; RXN-12056.c): ATP + Pre-tRNA-3-prime-half-molecules + Pre-tRNA-5-prime-half-molecules = PPi + AMP + 2-phospho-ligated-tRNA
